Saa2 (MGI:MGI:98222)
GO-CAM causal activity model. Organism: Mus musculus.

Annotated activities:
- Saa2 has protein binding; input Lama1 [physical interaction: PMID 8995276]